Classic mechanism of ferroptosis
Insights into targeted ferroptosis in mechanisms, biology, and role of Alzheimer's disease: an update. Bingyuan Zhou, et al. Front Aging Neurosci. 2025;17(NA). PMC12319056, F1

The classic mechanism of ferroptosis. Ferroptosis is primarily driven by iron-dependent lipid peroxidation. This process involves several pathways, including the iron metabolism pathway, the Cys-GSH-GPX4 pathway, the mevalonate pathway, and the lipid metabolism pathway, among others. DMT1, divalent metal ion transporter 1; STEAP3, prostate 6 transmembrane epithelial antigen 3; NCOA4, nuclear receptor coactivator 4; SLC7A11, solute carrier family 7 member 11; SLC3A2, solute carrier family 3 member 2; SLC1A5, solute carrier family 1 member 5; GLS, glutaminase; P53, tumor protein 53; BSO, buthionine sulfoximine; GCL, glutamate-cysteine ligase; GGC, γ-L-glutamyl-L-cysteine; GSS, glutathione synthetase; GR, glutathione reductase; GSSG, reduced glutathione; HMGCR, 3-hydroxy-3-methylglutaryl-CoA reductase; IPP, isoprenoid diphosphate; ACAC, acetyl-CoA carboxylase; LPCAT3, lysophosphatidylcholine acyltransferase 3; LOX, lipoxygenase; ACSL3, acyl-CoA synthetase long-chain family member 3; SCD1, stearoyl-CoA desaturase 1; BH4, tetrahydrobiopterin; GCH1, human GTP cyclohydrolase 1

Possible Homo sapiens genes, matched automatically to the figure's text: SLC7A11, SLC3A2, GLS, STEAP3, HMGCR, ACSL4, FTL, GSS, LPCAT3, NCOA4, ACSL3
